Expression of genes involved in cellodextrin transport and catabolism during cellulose fermentation
Transcriptomic analysis of Clostridium thermocellum ATCC 27405 cellulose fermentation. Babu Raman, et al. BMC Microbiol. 2011;11:134-134. PMC3130646, F4

Expression of genes involved in cellodextrin transport and catabolism during cellulose fermentation. Schematic representation of cellulose degradation by cell surface attached cellulosomal complex, transport of cellodextrin hydrolysis products into the cell by ABC sugar transporters and intracellular catabolism of glucose to various metabolic end-products. Heat plot representation of transcript expression [as Log2 (array signal intensity)] for genes (known and putative) involved in cellodextrin transport and hydrolysis, pentose phosphate pathway, glycolytic conversion of glucose to pyruvate and anaerobic fermentation of pyruvate to organic acids (formate, lactate, acetate) and ethanol, over the course of Avicel® fermentation by Clostridium thermocellum ATCC 27405. Cellulosome schematic is an adaptation of the image from the U.S. Department of Energy Genome Programs website image gallery (http://genomics.energy.gov; []);one black circle - Cthe0506 is pfl-activating enzyme; two black circles - Cthe0423 encodes a bi-functional acetaldehyde/alcohol dehydrogenase enzyme involved in direct conversion of acetyl-CoA to ethanol; open diamond - Microarray data is not available.
